Pathway: L-methionine biosynthesis via salvage pathway
Organism: Vibrio cholerae serotype O1 (strain ATCC 39315 / El Tor Inaba N16961)

Class: Amino-acid biosynthesis

Sub-pathway: S-methyl-5-thio-alpha-D-ribose 1-phosphate from S-methyl-5'-thioadenosine (hydrolase route)
Step 1 of 2: 5'-methylthioadenosine/S-adenosylhomocysteine nucleosidase, gene mtnN (VC_2379), UniProt Q9KPI8, EC 3.2.2.9
  S-adenosyl-L-homocysteine + H2O = S-(5-deoxy-D-ribos-5-yl)-L-homocysteine + adenine [RHEA:17805]
  S-methyl-5'-thioadenosine + H2O = 5-(methylsulfanyl)-D-ribose + adenine [RHEA:13617]
  5'-deoxyadenosine + H2O => 5-deoxy-D-ribose + adenine [RHEA:29859]
  Function: Catalyzes the irreversible cleavage of the glycosidic bond in both 5'-methylthioadenosine (MTA) and S-adenosylhomocysteine (SAH/AdoHcy) to adenine and the corresponding thioribose, 5'-methylthioribose and S-ribosylhomocysteine, respectively. Also cleaves 5'-deoxyadenosine, a toxic by-product of radical S-adenosylmethionine (SAM) enzymes, into 5-deoxyribose and adenine.
  Evidence for the pathway: by sequence model
